8-(5-(5-amino-2,4-dimethoxyphenyl)-5-oxopentyl)-1,3,8-triazaspiro(4.5)decane-2,4-dione
Mus musculus, Comparative Toxicogenomics Database, MeSH C107821

Interactions in context:
- 8-(5-(5-amino-2,4-dimethoxyphenyl)-5-oxopentyl)-1,3,8-triazaspiro(4.5)decane-2,4-dione inhibits the reaction [1-(3-chlorophenyl)piperazine results in increased expression of FOS protein] (PMID 28186389)
- 8-(5-(5-amino-2,4-dimethoxyphenyl)-5-oxopentyl)-1,3,8-triazaspiro(4.5)decane-2,4-dione inhibits the reaction [1-(3-chlorophenyl)piperazine inhibits the reaction [Corticosterone results in decreased expression of LEP protein]] (PMID 28186389)

Effects on cell and tissue processes:
- 8-(5-(5-amino-2,4-dimethoxyphenyl)-5-oxopentyl)-1,3,8-triazaspiro(4.5)decane-2,4-dione inhibits the reaction [1-(3-chlorophenyl)piperazine inhibits the reaction [Corticosterone affects regulation of feeding behavior]] (PMID 28186389)
